gentisate 1,2-dioxygenase (gtdA, PA2470)

Organism: Pseudomonas aeruginosa PAO1
Location: Cytoplasmic
General function: carbon utilization, aromatic compound catabolic process, cellular catabolic process